One subsystem of Curated model of A. baumannii AB0057 (BioModels MODEL2406250011), a genome-scale metabolic model of Acinetobacter baumannii AB0057: 5 reactions and 4 genes.

1. Dimethylallyltranstransferase, EC 2.5.1.1
   Dimethylallyl diphosphate + Isopentenyl diphosphate → Geranyl diphosphate + Diphosphate  (cytoplasm)
   Genes: (g.1744.peg.2008 or g.1744.peg.2900) and g.1744.peg.2900 and g.1744.peg.2900 and unknown gene

2. Geranyltranstransferase, EC 2.5.1.10
   Geranyl diphosphate + Isopentenyl diphosphate → Farnesyl diphosphate + Diphosphate  (cytoplasm)
   Genes: ((g.1744.peg.2900 or g.1744.peg.2008) and g.1744.peg.2900 and g.1744.peg.2900 and unknown gene) or g.1744.peg.2008 or g.1744.peg.2900

3. Farnesyltranstransferase, EC 2.5.1.29
   Farnesyl diphosphate + Isopentenyl diphosphate → 2-trans,6-trans,10-trans-geranylgeranyl diphosphate(3-) + Diphosphate  (cytoplasm)
   Genes: g.1744.peg.2900

4. Trans,trans,cis-geranylgeranyl diphosphate synthase, EC 2.5.1.-
   Farnesyl diphosphate + Isopentenyl diphosphate → Diphosphate + trans,trans,cis-Geranylgeranyl diphosphate  (cytoplasm)
   Genes: g.1744.peg.1296

5. (S)-2,3-epoxysqualene synthase, EC 5.4.99.7
   lanosterol → (S)-2,3-epoxysqualene  (cytoplasm)
   Genes: g.1744.peg.1317

Subsystem: Cholesterol metabolism